MNXR167638: reaction in the MetaNetX namespace

Reaction: (13Z,16Z,19Z,22Z,25Z)-octacosapentaenoyl-CoA + NADP(+) = (2E,13Z,16Z,19Z,22Z,25Z)-octacosahexaenoyl-CoA + H(+) + NADPH
Mass and charge balanced.
Compounds:
- (13Z,16Z,19Z,22Z,25Z)-octacosapentaenoyl-CoA (MNXM145941; chebi:74233), C49H76N7O17P3S, charge -4, SMILES CC/C=C\C/C=C\C/C=C\C/C=C\C/C=C\CCCCCCCCCCCC(=O)SCCNC(=O)CCNC(=O)[C@H](O)C(C)(C)COP(=O)([O-])OP(=O)([O-])OC[C@H]1O[C@@H](N2C=NC3=C2N=CN=C3N)[C@H](O)[C@@H]1OP(=O)([O-])[O-]
- NADP(+) (MNXM5; chebi:58349), C21H25N7O17P3, charge -3, SMILES NC(=O)C1=CC=C[N+]([C@@H]2O[C@H](COP(=O)([O-])OP(=O)([O-])OC[C@H]3O[C@@H](N4C=NC5=C4N=CN=C5N)[C@H](OP(=O)([O-])[O-])[C@@H]3O)[C@@H](O)[C@H]2O)=C1
- (2E,13Z,16Z,19Z,22Z,25Z)-octacosahexaenoyl-CoA (MNXM145971; chebi:76469), C49H74N7O17P3S, charge -4, SMILES CC/C=C\C/C=C\C/C=C\C/C=C\C/C=C\CCCCCCCCC/C=C/C(=O)SCCNC(=O)CCNC(=O)[C@H](O)C(C)(C)COP(=O)([O-])OP(=O)([O-])OC[C@H]1O[C@@H](N2C=NC3=C2N=CN=C3N)[C@H](O)[C@@H]1OP(=O)([O-])[O-]
- H(+) (MNXM1; mnx:PROTON), H, charge 1, SMILES [H+]
- NADPH (MNXM738702; chebi:57783), C21H26N7O17P3, charge -4, SMILES NC(=O)C1=CN([C@@H]2O[C@H](COP(=O)([O-])OP(=O)([O-])OC[C@H]3O[C@@H](N4C=NC5=C4N=CN=C5N)[C@H](OP(=O)([O-])[O-])[C@@H]3O)[C@@H](O)[C@H]2O)C=CC1

The same reaction in each source database:
- Rhea 39503: (2E,13Z,16Z,19Z,22Z,25Z)-octacosahexaenoyl-CoA + NADPH + H(+) = (13Z,16Z,19Z,22Z,25Z)-octacosapentaenoyl-CoA + NADP(+)
